Left side:
- prestrychnine [N-malonamoyl-Wieland-Gumlich aldehyde zwitterion]: CHEBI:231748; formula C22H24N2O5, charge 0; SMILES O=C([O-])CC(=O)N1c2ccccc2[C@@]23CC[NH+]4CC5=CCOC(O)[C@@H]([C@H]12)[C@H]5C[C@H]43
- H(+) [hydron]: CHEBI:15378; formula H, charge 1; SMILES [H+]
Right side:
- strychnine [strychnine(1+)]: CHEBI:90700; formula C21H23N2O2, charge 1; SMILES O=C1C[C@@H]2OCC=C3C[NH+]4CC[C@]56c7ccccc7N1[C@H]5[C@H]2[C@H]3C[C@H]46
- CO2 [carbon dioxide]: CHEBI:16526; formula CO2, charge 0; SMILES O=C=O
- H2O [water]: CHEBI:15377; formula H2O, charge 0; SMILES O
Reaction SMILES (left to right): [H][C@]12C(O)OCC=C3C[NH+]4CC[C@@]5(C6=CC=CC=C6N(C(=O)CC(=O)[O-])[C@]51[H])[C@]4([H])C[C@@]32[H].[H+]>>[H][C@@]12N3C(=O)C[C@]4([H])OCC=C5C[NH+]6CC[C@@]1(C1=CC=CC=C13)[C@]6([H])C[C@]5([H])[C@]24[H].O=C=O.[H]O[H]
Status: approved, chemically balanced.

Literature: PMID:35794473

These participants make up RHEA:80923: prestrychnine + H(+) = strychnine + CO2 + H2O
Cross-references: MetaCyc RXN-22117; KEGG R13336
Comment: This reaction can occur spontaneously.
